Cd8b
Organism: Mus musculus
Protein name: T-cell surface glycoprotein CD8 beta chain

Ligands in cell-cell communication lists:
1. A7VMS6: listed by OmniPath ligrecextra; stimulation
2. H2-D1 (H-2 class I histocompatibility antigen, D-B alpha chain): listed by OmniPath ligrecextra; stimulation
3. H2-Q10 (H-2 class I histocompatibility antigen, Q10 alpha chain): listed by OmniPath ligrecextra; stimulation
4. H2-Q7 (H-2 class I histocompatibility antigen, Q7 alpha chain): listed by OmniPath ligrecextra; stimulation
5. H2-T23 (H-2 class I histocompatibility antigen, D-37 alpha chain): listed by OmniPath ligrecextra; stimulation
6. O19441: listed by OmniPath ligrecextra; stimulation
7. Q31093: listed by OmniPath ligrecextra; stimulation
8. Q4KN81: listed by OmniPath ligrecextra; stimulation